The Dystroglycan (DG) Family (TC 9.B.277)
=========================================

Transporter Classification Database family. Class 9: Incompletely Characterized Transport Systems; subclass 9.B: Putative transport proteins. 1 transport systems.

9.B.277.1.1  β-Dystroglycan (β-DG) of 895 aas and 2 TMSs, N- and C-terminal plays a role in nuclear transport. Nuclear beta-DG content is physiologically important to preserve proper nuclear envelope structure and activity (Vélez-Aguilera et al. 2018).
Example: Beta-dystroglycan (β-DG) of Homo sapiens
Protein: DAG1 (Q14118) - Dystroglycan 1 - Homo sapiens (Human) - 1 TMS - Cell membrane / Single-pass type I membrane protein
Structures: 1EG4, 2MK7, 5GGP, 5LLK, 6JJY